(-)-3-exo-hydroxycamphor (cpd24152) in ModelSEED biochemistry

formula C10H16O2, charge 0, mass 168.0; SMILES CC1(C)[C@@H]2CC(=O)[C@@]1(C)C[C@H]2O; InChIKey DJQYBVLXBVJHMU-BRDIYROLSA-N

Synonyms: (-)-exo-3-hydroxycamphor; (1S,4S,5R)-5-hydroxycamphor

MetaCyc CPD-14062

Formed in:
- O2 + 2 H+ + (-)-Camphor + Reduced-Putidaredoxins <=> H2O + (-)-3-exo-hydroxycamphor + Oxidized-Putidaredoxins (rxn23341, EC 1.14.15.1)
- O2 + 2 H+ + (-)-Camphor + 2 Reduced-Putidaredoxins <=> H2O + (-)-3-exo-hydroxycamphor + 2 Oxidized-Putidaredoxins (rxn45420)
Consumed in:
- NAD + (-)-3-exo-hydroxycamphor <=> NADH + H+ + 3,6-diketocamphane (rxn23342, EC 1.1.1.-)